Events in order:
1. Molecular initiating event: Activation, Nicotinic acetylcholine receptor [molecular level]
2. Key event: Desensitization, Nicotinic acetylcholine receptor [molecular level]
3. Key event: Altered, Ca2+-calmodulin activated signal transduction [cellular level]
4. Key event: Impairment, Learning and memory [individual level]
5. Key event: Abnormal, Foraging activity and behavior [individual level]
6. Key event: Abnormal, Role change within caste [population level]
7. Key event: Weakened, Colony [population level]
8. Adverse outcome: Death/Failure, Colony [population level]

Causal links:
- Activation, Nicotinic acetylcholine receptor leads to Desensitization, Nicotinic acetylcholine receptor (adjacent)
- Desensitization, Nicotinic acetylcholine receptor leads to Altered, Ca2+-calmodulin activated signal transduction (adjacent)
- Altered, Ca2+-calmodulin activated signal transduction leads to Impairment, Learning and memory (adjacent)
- Impairment, Learning and memory leads to Abnormal, Foraging activity and behavior (adjacent)
- Abnormal, Foraging activity and behavior leads to Abnormal, Role change within caste (adjacent)
- Abnormal, Role change within caste leads to Weakened, Colony (adjacent)
- Weakened, Colony leads to Death/Failure, Colony (adjacent)
- Activation, Nicotinic acetylcholine receptor leads to Impairment, Learning and memory (non-adjacent)

Taxa (evidence): Honey bee

Name: Nicotinic acetylcholine receptor activation followed by desensitization contributes to abnormal foraging and directly leads to colony loss/failure
Adverse outcome pathway 89, AOP-Wiki. Short name: nAChR activation - colony loss 7

Evidence for chemical initiation (Activation, Nicotinic acetylcholine receptor):
Text from LaLone et al. (2017) Weight of evidence evaluation of a network of adverse outcome pathways linking activaiton of the nicotinic acetylcholine receptor in honey bees to colony death. Science of the Total Environment 584-585, 751-775:
"The nicotinoids and neonicotinoids are both agonists of the nAChR
(Tomizawa and Casida, 2003); however, neonicotinoids are the primary
chemicals considered in the AOPs relevant to bees.
The potency of a nAChR agonist is dependent on the receptor subunit
composition, structurally important amino acid residues at the
binding site, and the ionization status of the chemical at physiological
pH (Tomizawa and Casida, 2003; Dani and Bertrand, 2007). For example,
nicotine is a classical vertebrate nAChR agonist; however, it has relatively
low affinity (and insecticidal activity) for the invertebrate
nAChR. Due to ionization, nicotine is poor at passing though the ion-impermeable
barrier surrounding the insect central nervous system(CNS;
Tomizawa and Casida, 2003). Conversely, non-ionizable neonicotinoids
readily translocate into the insect CNS and have high affinity for the
nAChR (e.g., Drosophila nAChR IC50 4.6 nM imidacloprid), with limited
or no binding activity to vertebrate nAChR (Tomizawa and Casida,
2003). Various studies have demonstrated that similarities and differences
in key amino acid residues in the ligand binding domain across
species can lead to structural and binding site differences that dictate
chemical interaction with the receptor (Dani and Bertrand, 2007;
Matsuda et al., 2009; Tomizawa and Casida, 2009; Jones and Sattelle,
2010; LaLone et al., 2016). Due to the intended insecticidal action of
neonicotinoids, a growing number of studies have been conducted to
evaluate potential adverse effects in non-target species such as honey
bees exposed to neonicotinoids, particularly imidacloprid, clothianidin,
and thiamethoxam. Some of the results of these studies are included
in subsequent AOP descriptions."